chlorpyrifos-methyl
Bos taurus, Comparative Toxicogenomics Database, MeSH C007031

Chlorpyrifos-methyl results in increased activity of protein:
- AHR (PMID 32764792)

Interactions in context:
- [chlorpyrifos-methyl results in increased activity of AHR protein] which results in increased activity of ABCG2 protein (PMID 32764792)
- [chlorpyrifos-methyl results in increased activity of AHR protein] which results in increased activity of CYP1A1 protein (PMID 32764792)
- [chlorpyrifos-methyl results in increased activity of AHR protein] which results in increased expression of CYP1A1 mRNA (PMID 32764792)
